Caption: A Summary of the glycogen metabolism axis, including agents that pharmacologically modulate the axis. Glucose enters cells via glucose transporters (GLUTs), where it is phosphorylated to glucose-6-phosphate (G-6-P) by hexokinase (HK), followed by a transfer of the phosphate group from carbon 6 to 1 by phosphoglucomutase (PGM) to yieldglucose-1-phosphate (G-1-P). The resultant G-1-P is converted to UDP-glucose (UDP-G) by UDP-glucose pyrophosphorylase (UPP). This is then used by glycogenin (GYG; in dimerized form), a specialized primer of glycogen synthesis, to auto-glucosylate and extend its chain. After auto-glucosylation, glycogen synthase (GS) elongates these initial chains and creates further α-1,4-glycosidic linkages. Branchpoints of α-1,6-glycosidic linkages are mediated by the glycogen branching enzyme (GBE). GS is heavily regulated allosterically and by a network of kinases. Phosphorylation of GS decreases its activity and hence the rate of glycogen synthesis. GS has phosphorylation sites for Glycogen Synthase Kinase 3 (GSK3), protein kinase A (PKA), protein kinase C (PKC), calmodulin-dependent protein kinase II (CaMKII), AMP-activated protein kinase (AMPK), casein kinase 1 (CK1), and casein kinase 2 (CK2). GS is also positively regulated: allosterically by glucose-6-phosphate, and via dephosphorylation by protein phosphatase 1, regulatory subunit 3 (PPP1R3C). Phosphorylation can also mediate activity with phosphorylase kinase (PhK) activating the enzyme and driving glycogenolysis. A proportion of glycogen is also degraded via the lysosomal autophagy route by the enzyme acid maltase (AM). Enzymes of the pathway implicated in tumorigenesis are highlighted by black squares, those implicated in tumor suppressive roles (PhK and AGL) are italicized. Red boxes indicate means of pharmacologically modulating the axis, highlighting glycogen-targeted drugs that have already been used for clear cell cancers. Glucose entry and processing can be inhibited by 2-deoxy-D-glucose (2DG), 3-bromopyruvate (3BP), and lonidamine. AKT and GSK which inactivate GS by phosphorylation can be targeted with GSK3B inhibitors (e.g., AR-A014418 and SB-2216763), as well as PI3K (Perifosine), AKT (MK2202) and mTOR (Everolimus) inhibitors. AMPK can be activated to promote glycogen synthesis, as has been performed with metformin and resveratrol. PYG has been targeted using inhibitors such as CP91149, CP320626, and flavoperidol, to prevent glycogen mobilization. Furthermore, the downstream effects of AGL on hyaluronic acid synthesis can be disrupted using 4-methylumbelliferone (4MU).
Paper: Revisiting Glycogen in Cancer: A Conspicuous and Targetable Enabler of Malignant Transformation. Tashbib Khan, et al. Front Oncol. 2020;10:592455. PMC7667517, F1
Pathway figure: Summary of the glycogen metabolism axis, including agents that pharmacologically modulate the axis
